MNXR102627: Phenol exchange

Reaction: phenol [side 1] = phenol [side 2]
Mass and charge balanced. Transport between compartments.
Compounds:
- phenol (MNXM320; chebi:15882), C6H6O, charge 0, SMILES OC1=CC=CC=C1

The same reaction in each source database:
- BiGG EX_phenol_e (Phenol exchange): Phenol [model boundary] = Phenol [extracellular]
- BiGG PHENOLtex (Phenol transport via diffusion (extra-organism to periplasm)): Phenol [extracellular] = Phenol [periplasm]
- ModelSEED rxn39188 (TrnRxn_cpd00127): Phenol [inside] = Phenol [outside]
- VMH PHENOLtex: Phenol [extracellular] => Phenol [periplasm]
